Enzymatic function of multiple origins regulates the progression of colorectal cancer and the development of metastases
Enzymatic function of multiple origins regulates the progression of colorectal cancer and the development of metastases. K A Paschos, et al. Hippokratia. 2009 Jan-Mar;13(1):23-31. PMC2633249, Figure 3:

. Signal pathways by autocrine motility factor (AMF). The pathways of migration and suppression of apoptosis refer to tumour cells, whereas angiogenesis pathway refers to endothelial cells. Rho-like proteins and Rac1: GTPases. Fms related tyrosine kinase (Flt-1): Vascular endothelial growth factor (VEGF) receptor on endothelial cells. BAD and Caspase-9: apoptotic enzymes. PI3K: phosphatidylinositol 3'-kinase. Akt/PKB: Akt protein kinase B,.

Automatic matches of the figure's words to Homo sapiens gene names (unchecked): AMFR, RAC1, BAD
